Pathway figure: Fate of sebacic acid though the intramitochondrial B‐oxidation pathway and tricarboxylic acid cycle (TCA)
Paper: Use of dicarboxylic acids in type 2 diabetes. Geltrude Mingrone, et al. Br J Clin Pharmacol. 2013 Mar;75(3):671-676. PMC3575934, F2

Caption: Fate of sebacic acid though the intramitochondrial β‐oxidation pathway and tricarboxylic acid cycle (TCA)
